isoflavone 7-O-methyltransferase
Rhea reaction RHEA:17933

Enzyme classification: EC 2.1.1.150, isoflavone 7-O-methyltransferase
Equation: a 7-hydroxyisoflavone + S-adenosyl-L-methionine = a 7-methoxyisoflavone + S-adenosyl-L-homocysteine + H(+)
Left side:
- a 7-hydroxyisoflavone [7-hydroxyisoflavones]: CHEBI:55465; formula C15HO3R9, charge 0; SMILES *c1oc2c(*)c(O)c(*)c(*)c2c(=O)c1-c1c(*)c(*)c(*)c(*)c1*
- S-adenosyl-L-methionine [S-adenosyl-L-methionine zwitterion]: CHEBI:59789; formula C15H23N6O5S, charge 1; SMILES C[S+](CC[C@H]([NH3+])C(=O)[O-])C[C@H]1O[C@@H](n2cnc3c(N)ncnc32)[C@H](O)[C@@H]1O
Right side:
- a 7-methoxyisoflavone [7-methoxyisoflavones]: CHEBI:140356; formula C16H3O3R9, charge 0; SMILES *c1oc2c(*)c(OC)c(*)c(*)c2c(=O)c1-c1c(*)c(*)c(*)c(*)c1*
- S-adenosyl-L-homocysteine [S-adenosyl-L-homocysteine zwitterion]: CHEBI:57856; formula C14H20N6O5S, charge 0; SMILES Nc1ncnc2c1ncn2[C@@H]1O[C@H](CSCC[C@H]([NH3+])C(=O)[O-])[C@@H](O)[C@H]1O
- H(+) [hydron]: CHEBI:15378; formula H, charge 1; SMILES [H+]
Reaction SMILES (left to right): *C1=C(*)C(*)=C(/C2=C(\*)OC3=C(*)C(O)=C(*)C(*)=C3C2=O)C(*)=C1*.C[S+](CC[C@H]([NH3+])C(=O)[O-])C[C@H]1O[C@@H](N2C=NC3=C2N=CN=C3N)[C@H](O)[C@@H]1O>>*C1=C(*)C(*)=C(/C2=C(\*)OC3=C(*)C(OC)=C(*)C(*)=C3C2=O)C(*)=C1*.NC1=NC=NC2=C1N=CN2[C@@H]1O[C@H](CSCC[C@H]([NH3+])C(=O)[O-])[C@@H](O)[C@H]1O.[H+]
Status: approved, chemically balanced.
Gene Ontology function: GO:0033800 isoflavone 7-O-methyltransferase activity
Cross-references: MetaCyc RXN-6241; KEGG R07375

Enzymes curated in Swiss-Prot (4 proteins, 2 organisms):
- Glycyrrhiza echinata (Licorice): D7OMT, Isoflavone 7-O-methyltransferase (Q84KK5; experimental; PMID:12610212)
- Medicago sativa (Alfalfa): Isoflavone-7-O-methyltransferase 6 (O22308); Isoflavone-7-O-methyltransferase 9 (O22309); IOMT8, Isoflavone-7-O-methyltransferase 8 (O24529; physiological direction left-to-right; experimental; PMID:8951042)

Literature: PMID:12610212, PMID:8951042, PMID:9484461, PMID:11752378, PMID:11224575, PMID:11006341
